Target: DERA
Organism: Homo sapiens
Identifier: Q9Y315
Protein name: Deoxyribose-phosphate aldolase

Regulation collected from pathway and interaction resources:
1. AR (Androgen receptor) regulates transcription of DERA [HTRIdb; PMID 20610535]
2. Binding partners, no direction known: ALDH16A1 [HINT, HuRI, IntAct; PMID 33961781, 35271311, 32296183]

Intercellular roles and location: ecm, intracellular